MNXR169630: reaction in the MetaNetX namespace

Reaction: cytidine(62) in tRNA(Asp) (MNXM1090594) + S-adenosyl-L-methionine (MNXM1363767) = 5-methylcytidine(62) in tRNA(Asp) (MNXM1090597) + S-adenosyl-L-homocysteine (MNXM1102167)
Not balanced or not checked.
Compounds:
- cytidine(62) in tRNA(Asp) (MNXM1090594; rheaG:12904)
- S-adenosyl-L-methionine (MNXM1363767; chebi:59789), C15H23N6O5S, charge 1, SMILES C[S+](CC[C@H]([NH3+])C(=O)[O-])C[C@H]1O[C@@H](N2C=NC3=C2N=CN=C3N)[C@H](O)[C@@H]1O
- 5-methylcytidine(62) in tRNA(Asp) (MNXM1090597; rheaG:12907)
- S-adenosyl-L-homocysteine (MNXM1102167; chebi:57856), C14H20N6O5S, charge 0, SMILES NC1=NC=NC2=C1N=CN2[C@@H]1O[C@H](CSCC[C@H]([NH3+])C(=O)[O-])[C@@H](O)[C@H]1O

The same reaction in each source database:
- Rhea 51172: cytidine(62) in tRNA(Asp) + S-adenosyl-L-methionine = 5-methylcytidine(62) in tRNA(Asp) + S-adenosyl-L-homocysteine + H(+)
